Type: protein
Organism: Homo sapiens

Curated causal relations that act on it:
1. Ub:E1 (UBA1 substrate) (complex: UBA1, Ubiquitin) up-regulates the activity of [this protein] by ubiquitination.
  Evidence (PMID 34199813; Homo sapiens): The ubiquitination process is mediated sequentially by three classes of enzymes consisting of a Ub-activating enzyme E1, a Ub-conjugating enzyme E2, and a Ub ligase E3. Ub is first activated by E1 in an adenosine 5′-triphosphate (ATP)-dependent manner t
2. Ub:E1 (UBA6 substrate) (complex: UBA6, Ubiquitin) up-regulates the activity of [this protein] by ubiquitination.
  Evidence (PMID 34199813; Homo sapiens): The ubiquitination process is mediated sequentially by three classes of enzymes consisting of a Ub-activating enzyme E1, a Ub-conjugating enzyme E2, and a Ub ligase E3. Ub is first activated by E1 in an adenosine 5′-triphosphate (ATP)-dependent manner t

Regulated entity: UBE2D4
Identifier: Q9Y2X8
Protein name: Ubiquitin-conjugating enzyme E2 D4